Therapeutic Action of Autophagy in Gastric Cancer Managements: Novel Treatment Strategies and Pharmacological Interventions
Potential Therapeutic Action of Autophagy in Gastric Cancer Managements: Novel Treatment Strategies and Pharmacological Interventions. Md. Ataur Rahman, et al. Front Pharmacol. 2021;12:813703. PMC8834883, F3

MicroRNAs regulates autophagy-mediated cell proliferation and migration in gastric cancer. Overexpression of miR-375 inhibited the proliferation and migration of gastric cancer in vitro and xenograft nude mouse model. miRNA blocks autophagy via AKT/mTOR signaling pathway and regulating invasion as well as migration in epithelial-to-mesenchymal transition. In addition, most usually effective miRNAs control the transcriptional expression of upstream activators and inhibitors of autophagy in gastric cancer.

Text mining of the figure suggests these Homo sapiens genes: PTEN, ATG7, ATG16L1, MTOR, ATG5, MIR1265, ATG12, ATG14
Text mining of the figure suggests these Mus musculus genes: Pten, Atg7, Atg16l1, Mtor, Atg5, Atg12, Atg14
